Pathway figure: Extracellular ISG15 signaling pathway and the basis of synergism with IL-12 signaling in Natural Killer cells
Paper: Approaches for investigating the extracellular signaling function of ISG15. Caleb D. Swaim, et al. Methods Enzymol. ;618:211-227. PMC6472260, F1
Candidate Homo sapiens genes, from OCR of the figure and alias matching: ISG15, ITGAL, ITGB2, IL12A, IL12B, CNR2, NEUROD1, TUBB4B

Caption: Overview of the extracellular ISG15 signaling pathway and the basis of synergism with IL-12 signaling in Natural Killer cells. IL-12 engages the IL-12 receptor to induce signaling that leads to transcriptional activation of INFG, encoding IFN-γ. The IFN-γ is packaged into secretory vesicles. Extracellular ISG15 binds to the CD11a/αL integrin component of the LFA-1 receptor (a heterodimer of CD11a/αL and CD18/β2);the interaction is mediated by determinants on the C-terminal ubiquitin-like domain of ISG15 and the aα domain of CD11a. Src Family Kinases (SFKs), which include Lyn, Hck, and Fgr in NK cells, are rapidly activated in response to ISG15-LFA-1 engagement, as detected by autophosphorylation of the SFKs. This leads to downstream signaling events (so far uncharacterized) that lead to enhanced secretion of IFN-γ. Similarly, IL-12 and ISG15 also act synergistically to promote the expression and secretion of IL-10 (not shown).
